Pathway figure: Schematic diagram of the GlgE pathway of mycobacterial Alpha-glucan synthesis
Paper: Crystal structure of the TreS:Pep2 complex, initiating α-glucan synthesis in the GlgE pathway of mycobacteria. Ali A. Kermani, et al. J Biol Chem. 2019 May 3;294(18):7348-7359. PMC6509496, F1
Possible Homo sapiens genes, matched automatically to the figure's text: WDTC1, TREH

Caption: Schematic diagram of the GlgE pathway of mycobacterial α-glucan synthesis. Conversion of trehalose to maltose 1-phosphate proceeds through isomerization (TreS) and phosphorylation (Pep2) of the disaccharide (generated using ChemBioDraw).
